L-fucose degradation in Citrobacter koseri (strain ATCC BAA-895 / CDC 4225-83 / SGSC4696)

Class: Carbohydrate degradation

Sub-pathway: L-lactaldehyde and glycerone phosphate from L-fucose
Step 1 of 3: L-fucose isomerase, gene fucI (CKO_04161), UniProt A8AP13, EC 5.3.1.25
  L-fucose = L-fuculose [RHEA:17233]
  Cofactors: Mn(2+)
  Location: Cytoplasm
  Evidence for the pathway: by sequence model
